Organism: Homo sapiens

Regulation collected from pathway and interaction resources:
1. GRK2 (G protein-coupled receptor kinase 2) inhibits (majority of sources) or activates [this gene product] [CA1, Cui2007, HPRD, KEGG, PhosphoPoint, PhosphoSite, SIGNOR, Wang, iPTMnet; PMID 10488100, 11861651, 12123746, 18463167, 21292762, 22375000]
2. CALM1 (Calmodulin-1) acts on [this gene product] [CellTalkDB, Fantom5, HPRD, iTALK; PMID 11457825, 11457836]
3. FLNA (Filamin-A) acts on [this gene product] [Cellinker, HPRD, IntAct; PMID 17215244, 14573758]
4. PENK (Proenkephalin-A) activates [this gene product] [CA1, CellChatDB, CellPhoneDB, CellTalkDB, Cui2007, EMBRACE, Fantom5, Guide2Pharma, Ramilowski2015, STRING, Wang, connectomeDB2020, iTALK, scConnect; PMID 9686407, 15082510]
5. POMC (Pro-opiomelanocortin) activates [this gene product] [CellChatDB, CellTalkDB, EMBRACE, Fantom5, HINT, HPMR, KEGG, Ramilowski2015, STRING, Wang, connectomeDB2020, iTALK; PMID 15464143, 36638794]
6. POMC complex acts on [this gene product] [CellChatDB, CellPhoneDB; PMID 29934561, 34724150]
7. ARRB1 (Beta-arrestin-1) inhibits [this gene product] [CA1, Cui2007, KEGG, Wang; PMID 11861651]
8. CAMK2A (Calcium/calmodulin-dependent protein kinase type II subunit alpha) inhibits [this gene product] [PhosphoSite, SIGNOR, iPTMnet; PMID 10908300]
9. GNAI2 (Guanine nucleotide-binding protein G(i) subunit alpha-2) acts on [this gene product] [CellTalkDB, Cellinker, EMBRACE, Fantom5, HPRD, Ramilowski2015, STRING, connectomeDB2020, iTALK; PMID 12068084]
10. GRK3 (G protein-coupled receptor kinase 3) inhibits [this gene product] [HPRD, PhosphoPoint, SIGNOR; PMID 11060299]
11. PDYN (Proenkephalin-B) activates [this gene product] [CellChatDB, CellPhoneDB, CellTalkDB, Fantom5, Guide2Pharma, Ramilowski2015, SIGNOR, STRING, connectomeDB2020, iTALK, scConnect; PMID 9686407]
12. PLD2 (Phospholipase D2) activates [this gene product] [HPRD, Wang; PMID 12519790]
13. PPBP (Platelet basic protein) inhibits [this gene product] [SIGNOR; PMID 9686407]
14. RPN1 (Dolichyl-diphosphooligosaccharide--protein glycosyltransferase subunit 1) activates [this gene product] [SIGNOR; PMID 19289571]
15. Signalling regulators without a cited paper, each acts on [this gene product]: A0A0S2Z3I6, L0R4T6 [iPTMnet]
16. Signalling regulators without a cited paper, each activates [this gene product]: GPM6A, REST, STAT6 [Wang]; LCT [KEGG]
17. REST (RE1-silencing transcription factor) represses transcription of [this gene product] [ENCODE-proximal, ExTRI, HOCOMOCO, JASPAR, NTNU.Curated, Pavlidis2021, TFactS, TRRUST, DoRothEA confidence A; PMID 15322094, 17130167, 18284609, 18657578, 19913583]
18. SP1 (Transcription factor Sp1) induces transcription of [this gene product] [DoRothEA-A, ExTRI, HTRI, HTRIdb, NTNU.Curated, Pavlidis2021, RegNetwork, TFactS, TRED, TRRUST, DoRothEA confidence A; PMID 11675004, 17990281, 19164126, 19765550, 20385708]
19. FOSB+JUN complex induces transcription of [this gene product] [ExTRI, NTNU.Curated, TRRUST; PMID 11901219, 18463202, 18523482]
20. FOSB+JUNB complex induces transcription of [this gene product] [ExTRI, NTNU.Curated, TRRUST; PMID 11901219, 18463202, 18523482]
21. FOSB+JUND complex induces transcription of [this gene product] [ExTRI, NTNU.Curated, TRRUST; PMID 11901219, 18463202, 18523482]
22. FOSL1+JUN complex induces transcription of [this gene product] [ExTRI, NTNU.Curated, TRRUST; PMID 11901219, 18463202, 18523482]
23. FOSL1+JUNB complex induces transcription of [this gene product] [ExTRI, NTNU.Curated, TRRUST; PMID 11901219, 18463202, 18523482]
24. FOSL1+JUND complex induces transcription of [this gene product] [ExTRI, NTNU.Curated, TRRUST; PMID 11901219, 18463202, 18523482]
25. FOSL2+JUN complex induces transcription of [this gene product] [ExTRI, NTNU.Curated, TRRUST; PMID 11901219, 18463202, 18523482]
26. FOSL2+JUNB complex induces transcription of [this gene product] [ExTRI, NTNU.Curated, TRRUST; PMID 11901219, 18463202, 18523482]
27. FOSL2+JUND complex induces transcription of [this gene product] [ExTRI, NTNU.Curated, TRRUST; PMID 11901219, 18463202, 18523482]
28. FOS+JUN complex induces transcription of [this gene product] [ExTRI, NTNU.Curated, TRRUST; PMID 11901219, 18463202, 18523482]
29. FOS+JUNB complex induces transcription of [this gene product] [ExTRI, NTNU.Curated, TRRUST; PMID 11901219, 18463202, 18523482]
30. FOS+JUND complex induces transcription of [this gene product] [ExTRI, NTNU.Curated, TRRUST; PMID 11901219, 18463202, 18523482]
31. JUN complex induces transcription of [this gene product] [ExTRI, NTNU.Curated, TRRUST; PMID 11901219, 18463202, 18523482]
32. JUN (Transcription factor Jun) induces transcription of [this gene product] [NTNU.Curated, TRRUST, DoRothEA confidence D; PMID 11901219, 18463202, 18523482]
33. JUNB complex induces transcription of [this gene product] [ExTRI, NTNU.Curated, TRRUST; PMID 11901219, 18463202, 18523482]
34. JUNB+JUND complex induces transcription of [this gene product] [ExTRI, NTNU.Curated, TRRUST; PMID 11901219, 18463202, 18523482]
35. JUND complex induces transcription of [this gene product] [ExTRI, NTNU.Curated, TRRUST; PMID 11901219, 18463202, 18523482]
36. JUN+JUNB complex induces transcription of [this gene product] [ExTRI, NTNU.Curated, TRRUST; PMID 11901219, 18463202, 18523482]
37. JUN+JUND complex induces transcription of [this gene product] [ExTRI, NTNU.Curated, TRRUST; PMID 11901219, 18463202, 18523482]
38. SP3 (Transcription factor Sp3) induces transcription of [this gene product] [DoRothEA-A, ExTRI, HTRI, HTRIdb, NTNU.Curated, RegNetwork, TRED, TRRUST, DoRothEA confidence A; PMID 11675004, 15703380, 17130167]
39. YY1 (Transcriptional repressor protein YY1) induces transcription of [this gene product] [DoRothEA-A, ExTRI, HTRI, HTRIdb, NTNU.Curated, TFactS, TRRUST, DoRothEA confidence A; PMID 17990281, 19164126, 19765550]
40. NFKB1 complex induces transcription of [this gene product] [ExTRI, TRRUST; PMID 18523482, 23485395]
41. NFKB1+NFKB2 complex induces transcription of [this gene product] [ExTRI, TRRUST; PMID 18523482, 23485395]
42. NFKB1+REL complex induces transcription of [this gene product] [ExTRI, TRRUST; PMID 18523482, 23485395]
43. NFKB1+RELA complex induces transcription of [this gene product] [ExTRI, TRRUST; PMID 18523482, 23485395]
44. NFKB1+RELB complex induces transcription of [this gene product] [ExTRI, TRRUST; PMID 18523482, 23485395]
45. NFKB2 complex induces transcription of [this gene product] [ExTRI, TRRUST; PMID 18523482, 23485395]
46. NFKB2+REL complex induces transcription of [this gene product] [ExTRI, TRRUST; PMID 18523482, 23485395]
47. NFKB2+RELA complex induces transcription of [this gene product] [ExTRI, TRRUST; PMID 18523482, 23485395]
48. NFKB2+RELB complex induces transcription of [this gene product] [ExTRI, TRRUST; PMID 18523482, 23485395]
49. REL complex induces transcription of [this gene product] [ExTRI, TRRUST; PMID 18523482, 23485395]
50. RELA complex induces transcription of [this gene product] [ExTRI, TRRUST; PMID 18523482, 23485395]
51. RELA+RELB complex induces transcription of [this gene product] [ExTRI, TRRUST; PMID 18523482, 23485395]
52. RELB complex induces transcription of [this gene product] [ExTRI, TRRUST; PMID 18523482, 23485395]
53. REL+RELA complex induces transcription of [this gene product] [ExTRI, TRRUST; PMID 18523482, 23485395]
54. REL+RELB complex induces transcription of [this gene product] [ExTRI, TRRUST; PMID 18523482, 23485395]
55. SOX18 (Transcription factor SOX-18) induces transcription of [this gene product] [ExTRI, GEREDB, NTNU.Curated; PMID 11353810, 21198637]
56. STAT1 (Signal transducer and activator of transcription 1-alpha/beta) induces transcription of [this gene product] [DoRothEA-A, ExTRI, ORegAnno, PAZAR, TRRUST, DoRothEA confidence A; PMID 15448191, 18284609]
57. STAT3 (Signal transducer and activator of transcription 3) induces transcription of [this gene product] [ExTRI, NTNU.Curated, TRRUST, DoRothEA confidence D; PMID 15448191, 18284609]
58. CREB1 (Cyclic AMP-responsive element-binding protein 1) induces transcription of [this gene product] [ExTRI, NTNU.Curated; PMID 14645671]
59. E2F1 (Transcription factor E2F1) induces transcription of [this gene product] [ExTRI, NTNU.Curated, TFactS, DoRothEA confidence D; PMID 19765550]
60. FOXP3 (Forkhead box protein P3) regulates transcription of [this gene product] [HTRIdb; PMID 20554955]
61. NFKB1 (Nuclear factor NF-kappa-B p105 subunit) induces transcription of [this gene product] [TRRUST, DoRothEA confidence D; PMID 18523482]
62. POU2F1 (POU domain, class 2, transcription factor 1) represses transcription of [this gene product] [ExTRI, NTNU.Curated; PMID 8858915]
63. SOX21 (Transcription factor SOX-21) induces transcription of [this gene product] [GOA; PMID 12446692]
64. SPI1 (Transcription factor PU.1) represses transcription of [this gene product] [ExTRI, NTNU.Curated, TFactS; PMID 14998994]
65. STAT6 (Signal transducer and activator of transcription 6) induces transcription of [this gene product] [TRRUST, DoRothEA confidence D; PMID 20828825]
66. hsa-let-7d targets the mRNA of [this gene product] [miRTarBase; PMID 34124049]
67. hsa-miR-16 targets the mRNA of [this gene product] [miRTarBase; PMID 26052934]
68. microRNAs without a cited paper, each targets the mRNA of [this gene product]: hsa-miR-23b-3p [miR2Disease]
69. 5311080 acts on [this gene product] [Guide2Pharma; PMID 9087409, 9849897]
70. 115077 inhibits [this gene product] [SIGNOR; PMID 9686407]
71. 115335 activates [this gene product] [SIGNOR; PMID 9686407]
72. 5486827 inhibits [this gene product] [SIGNOR; PMID 9686407]
73. 9601084 inhibits [this gene product] [SIGNOR; PMID 9686407]
74. Phosphorylation at Thr182 by GRK3 [HPRD, KEA, SIGNOR; PMID 11060299]
75. Phosphorylation at Ser268 by CAMK2A [PhosphoSite, SIGNOR; PMID 10908300]
76. Phosphorylation at Ser270 by CAMK2A [SIGNOR; PMID 10908300]
77. Phosphorylation at Thr275 by GRK3 [HPRD]
78. Phosphorylation at Thr356 by GRK2 [HPRD, KEA, SIGNOR; PMID 12123746]
79. Phosphorylation at Ser357 by GRK2 [SIGNOR; PMID 12123746]
80. Phosphorylation at Ser358 by GRK2 [HPRD, KEA, SIGNOR; PMID 12123746]
81. Phosphorylation at Ser361 by CAMK2A [PhosphoSite]
82. Phosphorylation at Thr372 by CAMK2A [SIGNOR; PMID 10908300]
83. Phosphorylation at Ser377 by GRK2 [PhosphoSite]
84. Phosphorylation at Thr449 by GRK2 [HPRD]
85. Phosphorylation at Ser451 by GRK2 [HPRD]
86. Binding partners, no direction known: OPRD1 [BioGRID, HPRD; PMID 11069979, 21220103]; RANBP9 [HINT, IntAct, Lit-BM-17; PMID 19788913, 23840749]

Intercellular roles and location: adhesion, cell adhesion, cell surface, extracellular, intracellular, plasma membrane, plasma membrane transmembrane, receptor, transmembrane

Target: OPRM1
Identifier: P35372
Protein name: Mu-type opioid receptor